Pathway figure: The B‐catenin‐dependent Wnt signalling cascade in the ON‐state
Paper: Pharmacological interventions in the Wnt pathway: inhibition of Wnt secretion versus disrupting the protein–protein interfaces of nuclear factors. Dario Zimmerli, et al. Br J Pharmacol. 2017 Dec;174(24):4600-4610. PMC5727313, F1
Text mining of the figure suggests these Homo sapiens genes: LRP5, LRP6, CTNNB1, APC, PAF1, PCK1
Text mining of the figure suggests these Mus musculus genes: Lrp5, Lrp6, Ctnnb1, Apc, Paf1, Pck1

Caption: (A) The β‐catenin‐dependent Wnt signalling cascade in the ON‐state. Upon binding of the Wnts to the receptors of the FZD family and the co‐receptors LRP5/6, Dishevelled (Dvl) is recruited to the membrane, thus disassembling the destruction complex consisting of Axin, GSK3β, APC and CK1, preventing phosphorylation and thus protecting β‐catenin from proteasomal degradation. This allows β‐catenin to accumulate and translocate to the nucleus to initiate target gene transcription. Tankyrases can further increase the signal by marking Axin for degradation. Furthermore, when ZNRF3 and RNF43 are bound by R‐spondin and LGR5 and, therefore, unable to target FZD receptors for degradation, Wnt signalling is enhanced in the Wnt‐ON state. A further step protecting β‐catenin from degradation is the inhibition of E3 ubiquitin ligases such as βTRCP by Armless, at least in D. melanogaster. A selection of Wnt‐pathway inhibitors currently used in research are shown in red; red bars indicate the interaction they inhibit. (B) The Wnt signalling cascade in the OFF‐state. Without Wnts binding to the FZD and LRP receptors, the destruction complex is active and phosphorylates β‐catenin, thus marking it for proteasomal degradation. In the absence of LGR5, a Wnt target gene, the FZD receptor is also targeted for degradation by ZNRF3 and RNF43. Furthermore, E3 ubiquitin ligases, like βTRCP, promote proteasomal turnover of β‐catenin.
